Organism: Mus musculus (Mouse)

Member: 25-hydroxyvitamin D-1 alpha hydroxylase, mitochondrial, gene Cyp27b1, UniProt O35084, EC 1.14.15.18
  calcidiol + 2 reduced [adrenodoxin] + O2 + 2 H(+) => calcitriol + 2 oxidized [adrenodoxin] + H2O [RHEA:20573] PMID:10092858, PMID:15972816
  secalciferol + 2 reduced [adrenodoxin] + O2 + 2 H(+) => calcitetrol + 2 oxidized [adrenodoxin] + H2O [RHEA:49064] PMID:10092858
  25-hydroxy-24-oxocalciol + 2 reduced [adrenodoxin] + O2 + 2 H(+) => (1S)-1,25-dihydroxy-24-oxocalciol + 2 oxidized [adrenodoxin] + H2O [RHEA:49068]
  25-hydroxyvitamin D2 + 2 reduced [adrenodoxin] + O2 + 2 H(+) => 1alpha,25-dihydroxyvitamin D2 + 2 oxidized [adrenodoxin] + H2O [RHEA:49048]
  Cofactors: heme
  Regulation: Activated by cardiolipin and dioleoyl phosphatidylethanolamine (DOPE), phospholipids found in the inner mitochondrial membrane. Inhibited by high substrate concentration.
  Location: Mitochondrion membrane
  Function: A cytochrome P450 monooxygenase involved in vitamin D metabolism and in calcium and phosphorus homeostasis. Catalyzes the rate-limiting step in the activation of vitamin D in the kidney, namely the hydroxylation of 25-hydroxyvitamin D3/calcidiol at the C1-alpha position to form the hormonally active form of vitamin D3, 1alpha,25-dihydroxyvitamin D3/calcitriol that acts via the vitamin D receptor (VDR) (PubMed:10092858, PubMed:15972816). Has 1-alpha-hydroxylase activity on vitamin D intermediates of the CYP24A1-mediated inactivation pathway. Converts 24R,25-dihydroxyvitamin D3/secalciferol to 1-alpha,24,25-trihydroxyvitamin D3, an active ligand of VDR. Also active on 25-hydroxyvitamin D2 (By similarity). Mechanistically, uses molecular oxygen inserting one oxygen atom into a substrate, and reducing the second into a water molecule, with two electrons provided by NADPH via FDXR/adrenodoxin reductase and FDX1/adrenodoxin (PubMed:10092858, PubMed:15972816).
  Evidence for the pathway: by similarity
Member: Vitamin D 25-hydroxylase, gene Cyp2r1, UniProt Q6VVW9, EC 1.14.14.24
  calciol + reduced [NADPH--hemoprotein reductase] + O2 => calcidiol + oxidized [NADPH--hemoprotein reductase] + H2O + H(+) [RHEA:32903] PMID:12867411
  vitamin D2 + reduced [NADPH--hemoprotein reductase] + O2 => 25-hydroxyvitamin D2 + oxidized [NADPH--hemoprotein reductase] + H2O + H(+) [RHEA:46580]
  1alpha-hydroxyvitamin D2 + reduced [NADPH--hemoprotein reductase] + O2 => 1alpha,25-dihydroxyvitamin D2 + oxidized [NADPH--hemoprotein reductase] + H2O + H(+) [RHEA:46584]
  alfacalcidol + reduced [NADPH--hemoprotein reductase] + O2 => calcitriol + oxidized [NADPH--hemoprotein reductase] + H2O + H(+) [RHEA:49272]
  Cofactors: heme
  Location: Endoplasmic reticulum membrane; Peripheral membrane protein. Microsome membrane; Peripheral membrane protein
  Function: A cytochrome P450 monooxygenase involved in activation of vitamin D precursors (PubMed:12867411, PubMed:24019477). Catalyzes hydroxylation at C-25 of both forms of vitamin D, vitamin D(2) and D(3) (calciol). Can metabolize vitamin D analogs/prodrugs 1alpha-hydroxyvitamin D(2) (doxercalciferol) and 1alpha-hydroxyvitamin D(3) (alfacalcidol) forming 25-hydroxy derivatives. Mechanistically, uses molecular oxygen inserting one oxygen atom into a substrate, and reducing the second into a water molecule, with two electrons provided by NADPH via cytochrome P450 reductase (CPR; NADPH-ferrihemoprotein reductase) (By similarity) (PubMed:12867411, PubMed:24019477).
  Evidence for the pathway: by similarity

Pathway: vitamin D biosynthesis (hormone biosynthesis) in Mus musculus (Mouse).
